Annexin A8 (gene ANXA8, UniProt P13928, HMDBP07456, locus 10q11.22); also called Annexin VIII, Annexin-8, VAC-beta, Vascular anticoagulant-beta

Organism: Homo sapiens
General function: Involved in calcium ion binding
Specific function: This protein is an anticoagulant protein that acts as an indirect inhibitor of the thromboplastin-specific complex, which is involved in the blood coagulation cascade
Domains: Annexin (PF00191)

Associated metabolites:
Calcium

Gene Ontology:
Function: ion binding; cation binding; metal ion binding; binding; calcium ion binding; lipid binding; phospholipid binding; calcium-dependent phospholipid binding

References:
PMID 15489334, PMID 15164054, PMID 2530088, PMID 1313714